Curated chemical-gene interactions, Comparative Toxicogenomics Database
Organism: Chlorocebus aethiops

The compound affects the expression of protein:
- NDUFS1 (PMID 11313346)

Compound: Iron (MeSH D007501)
